Pathway figure: Biosynthetic pathway of the virulence factor staphyloxanthin
Paper: Anti-Infectious Agents against MRSA. Nobuhiro Koyama, et al. Molecules. 2013 Jan;18(1):204-224. PMC6269750, F12
Automatic matches of the figure's words to Homo sapiens gene names (unchecked): MATN1

Caption: Biosynthetic pathway of the virulence factor staphyloxanthin. In S. aureus, the biosynthetic pathway involves initial formation of presqualene diphosphate from 2 × FPP, which is catalyzed by CrtM. After that, dehydrosqualene and 4,4'-diaponeurosporene are biosynthesized in turn. Finally, the formation of staphyloxanthin is completed via several steps from 4,4'-diaponeurosporene. The inhibition site of BPH-652 is shown here.
